# Diabetes mellitus
Organism: Homo sapiens
Source: UniProt keyword, keyword

Members (88):
1. ABCC8, ADIPOQ, ADRB3, AGPAT2, AKT2, ALMS1, ANGPTL8, APPL1, BCAR1, BLK, BSCL2, CAPN10, CAV1, CAVIN1, CCR5, CD38, CDKAL1, CEL, CELA2A, CISD2, CLEC16A, CLPS, CTLA4, DCAF17, DMXL2, DNAJC3, DUT, DYRK1B, EIF2AK3, ENPP1, FOXP3, GCGR, GCK, GLIS3, GSK3A, GSK3B, GYS1, HNF1A, HNF1B, HNF4A, IER3IP1, IFIH1, IL2RA, INPPL1, INS, INSR, IRS1, KCNJ11, KCNQ1, KLF11
2. LEP, LIPE, MAFA, MANF, MAPK8IP1, MCF2L2, MIA3, MT-ND1, NEUROD1, PAX4, PCYT1A, PDX1, PLAGL1, PPARG, PPP1R15B, PPP1R3A, PTF1A, PTPN22, PTPRN, PTPRN2, RETN, RFX6, SH2B3, SLC16A11, SLC16A13, SLC19A2, SLC2A4, SLC30A8, STAT3, SUMO4, TBC1D4, TCF7L2, TRMT10A, UCP1, UCP3, WFS1, YIPF5, ZFP57